benzastatin J, 7-hydroxyl benzastatin B, 7-hydroxyl O-demethylbenzastatin A, JBIR-67 and 7 more biosynthetic gene cluster from Streptomyces sp. RI18 (MIBiG BGC0001914)

Organism: Streptomyces sp. RI18 (NCBI taxon 1894972)
Biosynthetic class: other
Locus: LC177364.1
Annotation: completeness unknown, quality questionable, entry retired (Duplicate of BGC0001529).

Compounds
- benzastatin J
- 7-hydroxyl benzastatin B
- 7-hydroxyl O-demethylbenzastatin A
- JBIR-67
- 7-hydroxyl benzastatin F
- 7-hydroxyl O-demethylbenzastatin D
- O-demethylvirantmycin
- 7-hydroxyl benzastatin D
- virantmycin
- benzastatin K
- methylbenzastatin K

Genes, in cluster order
- bezJ (BBC27531.1): N-oxygenase
- bezI (BBC27532.1): PABA synthase. domain order Aminotran_4
- bezH (BBC27533.1): PABA synthase. predicted role: biosynthetic, additional
- bezG (BBC27534.1): N-acetyltransferase
- bezF (BBC27535.1): prenyltransferase
- bezE (BBC27536.1): cytochrome P450 monooxygenase. predicted role: biosynthetic, additional
- bezD (BBC27537.1): polyprenyl synthetase. predicted role: biosynthetic, additional
- bezC (BBC27538.1): cytochrome P450 monooxygenase. predicted role: biosynthetic, additional
- bezB (BBC27539.1): methyltransferase. predicted role: biosynthetic, additional; domain order oMT
- bezA (BBC27540.1): methyltransferase. predicted role: biosynthetic, additional; domain order oMT

References: PMID 29716187

See also: BGC0001529